SHOC2: innate immunity interactions
Curated in InnateDB. Organism: Homo sapiens.

- APP physically associates with SHOC2 (physical association). protein array, PMID 21832049